# UTP6
Organism: Homo sapiens

Complexes listed under this subunit:
1. UTP B complex: TBL3, PWP2, WDR36, UTP6, WDR3, UTP18 [Compleat, ComplexPortal; PMID 35441050, 14759368, 14755292, 34516797]